MNXR120812: reaction in the MetaNetX namespace

Reaction: S-adenosyl-L-homocysteine (MNXM1102167) + O-methyl-4-O-[2,4-di-O-methyl-alpha-L-fucopyranosyl-(1->3)-alpha-L-rhamnopyranosyl-(1->3)-2-O-methyl-alpha-L-rhamnopyranosyl]-hydroxybenzoate (MNXM165030) + H(+) (MNXM1) = S-adenosyl-L-methionine (MNXM1363767) + O-methyl-4-O-[2-O-methyl-alpha-L-fucopyranosyl-(1->3)-alpha-L-rhamnopyranosyl-(1->3)-2-O-methyl-alpha-L-rhamnopyranosyl]-hydroxybenzoate (MNXM165031)
Mass and charge balanced.
EC numbers: 2.1.1.M15

The same reaction in each source database:
- MetaCyc RXN-17284: S-adenosyl-L-methionine + O-methyl-4-O-[2-O-methyl-alpha-L-fucopyranosyl-(1->3)-alpha-L-rhamnopyranosyl-(1->3)-2-O-methyl-alpha-L-rhamnopyranosyl]-hydroxybenzoate => O-methyl-4-O-[2,4-di-O-methyl-alpha-L-fucopyranosyl-(1->3)-alpha-L-rhamnopyranosyl-(1->3)-2-O-methyl-alpha-L-rhamnopyranosyl]-hydroxybenzoate + S-adenosyl-L-homocysteine + H+
- ModelSEED rxn48450: S-Adenosyl-L-methionine + O-methyl-4-O-[2-O-methyl-alpha-L-fucopyranosyl-(1->3)-alpha-L-rhamnopyranosyl-(1->3)-2-O-methyl-alpha-L-rhamnopyranosyl]-hydroxybenzoate = S-Adenosyl-homocysteine + H+ + O-methyl-4-O-[2,4-di-O-methyl-alpha-L-fucopyranosyl-(1->3)-alpha-L-rhamnopyranosyl-(1->3)-2-O-methyl-alpha-L-rhamnopyranosyl]-hydroxybenzoate
